# hsa-miR-4456

Organism: Mus musculus
Source: miRTarBase
Content: experimentally tested microRNA to target interactions; genes are those of the organism named

Weak evidence from HITS-CLIP聽, PMID 24038734 (1):
- Txlna (taxilin alpha)
